MZT2A: innate immunity interactions
Curated in InnateDB. Organism: Homo sapiens.

- IKBKG interacts with MZT2A (physical association). protein array, PMID 20098747